(2E)-2-(acetamidomethylene)succinate (cpd34841) in ModelSEED biochemistry

formula C7H7NO5, charge -2, mass 185.136; SMILES CC(=O)N/C=C(\CC(=O)[O-])C(=O)[O-]; InChIKey CPBSBMPDIRRVGP-HWKANZROSA-L

Synonyms: E-2-(acetamidomethylene)succinate; E-2-(acetamidomethylidene)succinate

MetaCyc CPD-21225

Formed in:
- O2 + 3-Hydroxy-2-methylpyridine-5-carboxylate + NADH-P-OR-NOP <=> NAD-P-OR-NOP + (2E)-2-(acetamidomethylene)succinate (rxn45636, EC 1.14.13.242)
Consumed in:
- 2 H2O + H+ + (2E)-2-(acetamidomethylene)succinate => CO2 + NH3 + Acetate + 4-Oxobutanoate (rxn47852, EC 3.5.1.29)